Magnesium
Oryctolagus cuniculus, Comparative Toxicogenomics Database, MeSH D008274

Interactions in context:
- Magnesium binds to and affects the folding of ATP2A1 protein (PMID 16618114)
- Magnesium inhibits the reaction [Ofloxacin results in increased phosphorylation of EGFR protein] (PMID 23274517)
- Magnesium inhibits the reaction [Ofloxacin inhibits the reaction [ITGB1 protein binds to PTK2 protein]] (PMID 23274517)
- Magnesium inhibits the reaction [Ofloxacin inhibits the reaction [ITGB1 protein binds to PXN protein]] (PMID 23274517)
- Magnesium inhibits the reaction [Ofloxacin inhibits the reaction [ITGB1 protein binds to VCL protein]] (PMID 23274517)
- Magnesium inhibits the reaction [Ofloxacin results in increased expression of and results in increased activity of RAC1 protein] (PMID 23274517)
- Magnesium inhibits the reaction [Ofloxacin results in increased phosphorylation of VAV2 protein] (PMID 23274517)

Effects on cell and tissue processes:
- Magnesium inhibits the reaction [Trifluoperazine results in increased negative regulation of sequestering of calcium ion], in Muscle, Skeletal, Sarcoplasmic Reticulum, Intracellular Membranes (PMID 7673132)
